cytidine (Homo sapiens): relations recorded in Recon X
The pairs below are inferred automatically from reactions and complexes. Any citations are for those, not for the pair itself.

cytidine is produced from cytidine 5'-monophosphate(2-) [PMID 2129526, 2344353, 2826576, 8450671, 9428647, 9923963 and 8 more]; dUDP(3-) [PMID 9923963, 11306702].
cytidine is used to produce ammonium [PMID 7923172, 8001985, 8422236, 14744791, 15087440, 15689149]; cytidine 5'-monophosphate(2-) [PMID 195585, 1406603, 1996353, 2539852, 2542307, 2548513 and 9 more]; dUDP(3-) [PMID 9923963, 11306702]; uridine [PMID 7923172, 8001985, 8422236, 14744791, 15087440, 15689149].
cytidine reacts with dUTP [PMID 9923963, 11306702].